Functional roles, each with the reactions it catalyses.

5'-methylthioadenosine nucleosidase (EC 3.2.2.16)
  rxn00143: H2O + S-Adenosyl-homocysteine <=> Adenine + S-Ribosylhomocysteine
  rxn01021: H2O + 5-Methylthioadenosine <=> Adenine + 5-Methylthio-D-ribose
S-adenosylhomocysteine nucleosidase (EC 3.2.2.9)
  rxn00143: H2O + S-Adenosyl-homocysteine <=> Adenine + S-Ribosylhomocysteine
  rxn01021: H2O + 5-Methylthioadenosine <=> Adenine + 5-Methylthio-D-ribose
Purine nucleoside phosphorylase (EC 2.4.2.1)
  rxn01138: Phosphate + Adenosine <=> Adenine + Ribose 1-phosphate
  rxn01358: Phosphate + Inosine <=> HYXN + Ribose 1-phosphate
  rxn01446: Phosphate + Deoxyguanosine <=> Guanine + deoxyribose-1-phosphate
  rxn01548: Phosphate + Guanosine <=> Guanine + Ribose 1-phosphate
  rxn01646: Phosphate + N-Ribosylnicotinamide <=> H+ + Nicotinamide + Ribose 1-phosphate
  rxn01647: Phosphate + Nicotinate D-ribonucleoside <=> H+ + Niacin + Ribose 1-phosphate
  rxn01649: Phosphate + Xanthosine <=> XAN + Ribose 1-phosphate
  rxn01799: Phosphate + Deoxyuridine <=> Uracil + deoxyribose-1-phosphate
  rxn01859: Phosphate + Deoxyadenosine <=> Adenine + deoxyribose-1-phosphate
  rxn01985: Phosphate + Deoxyinosine <=> HYXN + deoxyribose-1-phosphate

The SEED subsystem above is Adenosyl nucleosidases.
Class: Nucleosides and Nucleotides